Reaction: 2-methoxy-4-vinylphenol (MNXM10241) + NADH (MNXM10) + H(+) (MNXM1) = 4-ethyl-2-methoxyphenol (MNXM14750) + NAD(+) (MNXM8)
Mass and charge balanced.
Compounds:
- 2-methoxy-4-vinylphenol (MNXM10241; chebi:42438), C9H10O2, charge 0, SMILES C=CC1=CC(OC)=C(O)C=C1
- NADH (MNXM10; chebi:57945), C21H27N7O14P2, charge -2, SMILES NC(=O)C1=CN([C@@H]2O[C@H](COP(=O)([O-])OP(=O)([O-])OC[C@H]3O[C@@H](N4C=NC5=C4N=CN=C5N)[C@H](O)[C@@H]3O)[C@@H](O)[C@H]2O)C=CC1
- H(+) (MNXM1; mnx:PROTON), H, charge 1, SMILES [H+]
- 4-ethyl-2-methoxyphenol (MNXM14750; chebi:179252), C9H12O2, charge 0, SMILES CCC1=CC(OC)=C(O)C=C1
- NAD(+) (MNXM8; chebi:57540), C21H26N7O14P2, charge -1, SMILES NC(=O)C1=CC=C[N+]([C@@H]2O[C@H](COP(=O)([O-])OP(=O)([O-])OC[C@H]3O[C@@H](N4C=NC5=C4N=CN=C5N)[C@H](O)[C@@H]3O)[C@@H](O)[C@H]2O)=C1

The same reaction in each source database:
- MetaCyc: 4-ethylguaiacol + NAD+ = H+ + 4-vinylguaiacol + NADH
- Rhea: 2-methoxy-4-vinylphenol + NADH + H(+) = 4-ethyl-2-methoxyphenol + NAD(+)
- ModelSEED: NAD + 4-ethylguaiacol = NADH + H+ + 4-Vinylguaiacol

Names: 4-ethylguaiacol dehydrogenase; RXN-9836.c
EC numbers: 1.1.1; 1.1.1.-
Source identifiers: MetaCyc RXN-9836, Rhea 73959, ModelSEED rxn25875
MetaNetX MNXR123020
